EC 3.1.1.4: phospholipase A2 (BRENDA) (part 5 of 22)
Reaction: phosphatidylcholine + H2O = 1-acylglycerophosphocholine + a carboxylate
IC50 in Homo sapiens: 0.00047 mM for LY311727 [Boukli 2008]; 0.0008 mM for 3-[4-[(4-octadecylpiperazin-1-yl)carbonyl]benzyl]-1,2,4-oxadiazol-5(4H)-one [Boukli 2008]; 0.0011 mM for 3-[4-[(4-octadecylpiperazin-1-yl)carbonyl]phenyl]-1,2,4-oxadiazol-5(4H)-one [Boukli 2008]; 0.0022 mM for 3-[4-[(4-octadecylpiperazin-1-yl)methyl]benzyl]-1,2,4-oxadiazol-5(4H)-one [Boukli 2008]; 0.00271 mM for 3-[4-(4-octadecylpiperazin-1-yl)benzyl]-1,2,4-oxadiazol-5(4H)-one [Boukli 2008]; 0.0035 mM for 3-[4-(4-hexadecylpiperazin-1-yl)benzyl]-1,2,4-oxadiazol-5(4H)-one [Boukli 2008]; 0.004 mM for 3-[4-[(4-hexadecylpiperazin-1-yl)carbonyl]benzyl]-1,2,4-oxadiazol-5(4H)-one [Boukli 2008]; 0.004 mM for 3-[4-(tetradecyloxy)benzyl]-1,2,4-oxadiazol-5(4H)-one [Boukli 2008]; 0.0045 mM for 3-[4-(4-tetradecylpiperazin-1-yl)benzyl]-1,2,4-oxadiazol-5(4H)-one [Boukli 2008]; 0.00508 mM for 3-[4-[(4-octadecylpiperazin-1-yl)methyl]phenyl]-1,2,4-oxadiazol-5(4H)-one [Boukli 2008]; 0.0053 mM for 3-(3-[4-[(4-tetradecylpiperazin-1-yl)carbonyl]phenyl]propyl)-1,2,4-oxadiazol-5(4H)-one [Boukli 2008]; 0.009 mM for 3-[4-[(4-tetradecylpiperazin-1-yl)carbonyl]benzyl]-1,2,4-oxadiazol-5(4H)-one [Boukli 2008]; 0.0187 mM for 3-(2-[4-[(4-tetradecylpiperazin-1-yl)carbonyl]phenyl]ethyl)-1,2,4-oxadiazol-5(4H)-one [Boukli 2008]; 0.1 mM for 3-[4-[(4-tetradecylpiperazin-1-yl)methyl]phenyl]-1,2,4-oxadiazol-5(4H)-one [Boukli 2008]; 0.1 mM for 3-[4-[(4-hexadecylpiperazin-1-yl)methyl]phenyl]-1,2,4-oxadiazol-5(4H)-one [Boukli 2008]; 0.1 mM for 3-[4-[(4-tetradecylpiperazin-1-yl)methyl]benzyl]-1,2,4-oxadiazol-5(4H)-one [Boukli 2008]; 0.1 mM for 3-[4-[(4-hexadecylpiperazin-1-yl)methyl]benzyl]-1,2,4-oxadiazol-5(4H)-one [Boukli 2008]; 0.1 mM for 3-[4-[(4-tetradecylpiperazin-1-yl)carbonyl]phenyl]-1,2,4-oxadiazol-5(4H)-one [Boukli 2008]; 0.1 mM for 3-[4-[(4-hexadecylpiperazin-1-yl)carbonyl]phenyl]-1,2,4-oxadiazol-5(4H)-one [Boukli 2008]; 0.1 mM for 3-[4-[(4-icosylpiperazin-1-yl)carbonyl]benzyl]-1,2,4-oxadiazol-5(4H)-one [Boukli 2008]; 0.1 mM for 3-[4-[(4-docosylpiperazin-1-yl)carbonyl]benzyl]-1,2,4-oxadiazol-5(4H)-one [Boukli 2008]; 0.002 mM for (S)-2-(2-(2-oxohexadecanamido)hexyloxy)acetic acid (at 37°C, pH not specified in the publication) [Barbayianni 2009]; 0.007 mM for (5S)-5-[(2-oxohexadecanoyl)amino]nonanoic acid (at 37°C, pH not specified in the publication) [Barbayianni 2009]; 0.01 mM for (4S)-4-[(2-oxododecanoyl)amino]octanoic acid (at 37°C, pH not specified in the publication) [Barbayianni 2009]; 0.025 mM for 4-[(2-oxohexadecanoyl)amino]butanoic acid (at 37°C, pH not specified in the publication) [Barbayianni 2009]
IC50 in Homo sapiens: 0.025 mM for (4R)-6-methyl-4-[(2-oxohexadecanoyl)amino]heptanoic acid (at 37°C, pH not specified in the publication) [Barbayianni 2009]; 0.025 mM for (4S)-4-[(2-oxohexadecanoyl)amino]octanoic acid (at 37°C, pH not specified in the publication) [Barbayianni 2009]; 0.025 mM for (2E,4S)-4-[(2-oxohexadecanoyl)amino]oct-2-enoic acid (at 37°C, pH not specified in the publication) [Barbayianni 2009]; 0.000013 mM for FPL67047XX [Mouchlis 2010]; 0.00001 mM for 3-butanoyl-1-[3-(4-octylphenoxy)-2-oxopropyl]-1H-indole-5-carboxylic acid (pH and temperature not specified in the publication) [Arnsmann 2017]; 0.00001 mM for 3-(2-methylpropanoyl)-1-[3-(4-octylphenoxy)-2-oxopropyl]-1H-indole-5-carboxylic acid (pH and temperature not specified in the publication) [Arnsmann 2017]; 0.000012 mM for 3-(2-methylpropanoyl)-1-[2-oxo-3-(4-phenoxyphenoxy)propyl]-1H-indole-5-carboxylic acid (pH and temperature not specified in the publication) [Arnsmann 2017]; 0.000015 mM for 3-(4-methoxybutanoyl)-1-[3-(4-octylphenoxy)-2-oxopropyl]-1H-indole-5-carboxylic acid (pH and temperature not specified in the publication) [Arnsmann 2017]; 0.000022 mM for 3-(5-carboxypentanoyl)-1-[3-(4-octylphenoxy)-2-oxopropyl]-1H-indole-5-carboxylic acid (pH and temperature not specified in the publication) [Arnsmann 2017]; 0.000023 mM for 3-(4-hydroxybutanoyl)-1-[3-(4-octylphenoxy)-2-oxopropyl]-1H-indole-5-carboxylic acid (pH and temperature not specified in the publication) [Arnsmann 2017]; 0.000031 mM for 3-(6-hydroxyhexanoyl)-1-[3-(4-octylphenoxy)-2-oxopropyl]-1H-indole-5-carboxylic acid (pH and temperature not specified in the publication) [Arnsmann 2017]; 0.000049 mM for 3-(6-methoxyhexanoyl)-1-[3-(4-octylphenoxy)-2-oxopropyl]-1H-indole-5-carboxylic acid (pH and temperature not specified in the publication) [Arnsmann 2017]; 0.000071 mM for 3-hexanoyl-1-[3-(4-octylphenoxy)-2-oxopropyl]-1H-indole-5-carboxylic acid (pH and temperature not specified in the publication) [Arnsmann 2017]; 0.00021 mM for 3-(3-carboxypropanoyl)-1-[3-(4-octylphenoxy)-2-oxopropyl]-1H-indole-5-carboxylic acid (pH and temperature not specified in the publication) [Arnsmann 2017]; 0.00035 mM for 1-[3-(4-octylphenoxy)-2-oxopropyl]-1H-indole-5-carboxylic acid (pH and temperature not specified in the publication) [Arnsmann 2017]; 0.000005 mM for 1-[2-oxo-3-(4-phenoxyphenoxy)propyl]-1H-indazole-5-carboxylic acid (37°C, pH 8.0, substrate 1-stearoyl-2-arachidonoyl-sn-glycero-3-phosphocholine) [Althaus 2016]; 0.00013 mM for N-[1-[2-oxo-3-(4-phenoxyphenoxy)propyl]-1H-indazol-5-yl]acetamide (37°C, pH 8.0, substrate 1-stearoyl-2-arachidonoyl-sn-glycero-3-phosphocholine) [Althaus 2016]
IC50 in Homo sapiens: 0.00029 mM for N-cyclohexyl-N'-[1-[2-oxo-3-(4-phenoxyphenoxy)propyl]-1H-indazol-5-yl]urea (37°C, pH 8.0, substrate 1-stearoyl-2-arachidonoyl-sn-glycero-3-phosphocholine) [Althaus 2016]; 0.00055 mM for phenyl [1-[2-oxo-3-(4-phenoxyphenoxy)propyl]-1H-indazol-5-yl]carbamate (37°C, pH 8.0, substrate 1-stearoyl-2-arachidonoyl-sn-glycero-3-phosphocholine) [Althaus 2016]; 0.00059 mM for 2-methoxy-N-[1-[2-oxo-3-(4-phenoxyphenoxy)propyl]-1H-indazol-5-yl]acetamide (37°C, pH 8.0, substrate 1-stearoyl-2-arachidonoyl-sn-glycero-3-phosphocholine) [Althaus 2016]; 0.00066 mM for 2-hydroxy-N-[1-[2-oxo-3-(4-phenoxyphenoxy)propyl]-1H-indazol-5-yl]acetamide (37°C, pH 8.0, substrate 1-stearoyl-2-arachidonoyl-sn-glycero-3-phosphocholine) [Althaus 2016]; 0.0016 mM for 1-(5-nitro-1H-indazol-1-yl)-3-(4-phenoxyphenoxy)propan-2-one (37°C, pH 8.0, substrate 1-stearoyl-2-arachidonoyl-sn-glycero-3-phosphocholine) [Althaus 2016]; 0.0019 mM for N-ethyl-N'-[1-[2-oxo-3-(4-phenoxyphenoxy)propyl]-1H-indazol-5-yl]urea (37°C, pH 8.0, substrate 1-stearoyl-2-arachidonoyl-sn-glycero-3-phosphocholine) [Althaus 2016]; 0.0021 mM for methyl [1-[2-oxo-3-(4-phenoxyphenoxy)propyl]-1H-indazol-5-yl]carbamate (37°C, pH 8.0, substrate 1-stearoyl-2-arachidonoyl-sn-glycero-3-phosphocholine) [Althaus 2016]; 0.0063 mM for 1-(1H-indazol-1-yl)-3-(4-phenoxyphenoxy)propan-2-one (37°C, pH 8.0, substrate 1-stearoyl-2-arachidonoyl-sn-glycero-3-phosphocholine) [Althaus 2016]
KM in Homo sapiens: 0.01 mM for 1-decanoyl-2-(4-nitrophenylglutaryl) phosphate [Rice 1998]; 0.042 mM for platelet activating factor [Rice 1998]; 0.004 mM for choline plasmalogen [Yang 1996]; 0.02 mM for phosphatidylethanolamine (recombinant PLA2) [Kawauchi 1994]; 0.024 mM for phosphatidylethanolamine (natural PLA2) [Kawauchi 1994]; 0.05 mM for phosphatidylcholine (recombinant PLA2) [Kawauchi 1994]; 0.051 mM for phosphatidylcholine (natural PLA2) [Kawauchi 1994]; 0.1 mM for 1,2-dioctanoyl-sn-glycero-3-phosphoglycol [Franken 1992]; 0.2 mM for 1,2-dioctanoyl-sn-glycero-3-phosphocholine [Franken 1992]; 0.9 mM for 1,2-dinonanoyl-sn-glycero-3-phosphocholine [Franken 1992]; 2.4 mM for 1,2-dihexanoyl-sn-glycero-3-phosphocholine ([M8L and M20L]-loop-deleted PLA2) [Franken 1992]; 2.8 mM for 1,2-dihexanoyl-sn-glycero-3-phosphocholine (loop deleted PLA2) [Franken 1992]; 3.6 mM for 1,2-diheptanoyl-sn-glycero-3-phosphocholine [Franken 1992]; 4.3 mM for 1,2-dihexanoyl-sn-glycero-3-phosphocholine [Franken 1992]; kinetics of recombinant wild-type and mutant enzymes [Pande 2006]; kinetics and membrane binding of recombinant wild-type and mutant enzymes, overview [Nemec 2006]; 0.0137 mM for 1-hexadecyl-2-acetyl-sn-glycerol-3-phosphocholine (pH 7.4, 37°C, native Lp-PLA2) [Zhang 2006]; 0.0142 mM for 1-hexadecyl-2-acetyl-sn-glycerol-3-phosphocholine (pH 7.4, 37°C, recombinant His-tagged Lp-PLA2) [Zhang 2006]
Specific activity in Homo sapiens: 35 µmol/min/mg (HSD-PLA2, 21fold purification, platelet activating factor for substrate) [Rice 1998]; 0.5 µmol/min/mg (substrate: 1-palmitoyl-2-arachidonylphosphatidylcholine) [Chen 1998]; 1.8 µmol/min/mg (substrate: 1-palmitoyl-2-linoleoylphosphatidylcholine) [Chen 1998]; 3.22 µmol/min/mg (substrate: 1,2-dipalmitoyl-phosphatidylcholine) [Chen 1998]; 0.00001 µmol/min/mg (cytosolic colon mucosa PLA2, substrate: 1-palmitoyl-2-oleolylphosphatidylcholine) [Lamura 1997]; 0.000015 µmol/min/mg (microsomal colon mucosa PLA2, substrate: 1-palmitoyl-2-oleolylphosphatidylcholine) [Lamura 1997]; 0.000019 µmol/min/mg (cytosolic colon mucosa PLA2, substrate: 1-palmitoyl-2-arachidonylphosphatidylcholine) [Lamura 1997]; 0.00002 µmol/min/mg (microsomal colon mucosa PLA2, substrate: 1-palmitoyl-2-arachidonylphosphatidylcholine) [Lamura 1997]; 0.0014 µmol/min/mg (oleate labelled Escherichia coli membrane) [Lamura 1997]; 0.0016 µmol/min/mg (arachidonate labelled Escherichia coli membrane) [Lamura 1997]; 0.0021 µmol/min/mg (arachidonate labelled Escherichia coli membrane) [Lamura 1997]; 0.0023 µmol/min/mg (oleate labelled Escherichia coli membrane) [Lamura 1997]; 110 µmol/min/mg (recombinant enzyme, substrate: 1-palmitoyl-2-linoleoylphosphatidylethanolamine) [Kawauchi 1994]; 221 µmol/min/mg (natural enzyme, substrate: 1-palmitoyl-2-linoleoylphosphatidylethanolamine) [Kawauchi 1994]; 0.0062 µmol/min/mg (sigmoid colon mucosa, substrate: 1-palmitoyl-2-oleoyl-sn-glycero-3-phosphoglycerol) [Minami 1993]; 0.0071 µmol/min/mg (cecal mucosa, substrate: 1-palmitoyl-2-oleoyl-sn-glycero-3-phosphoglycerol) [Minami 1993]; 0.0072 µmol/min/mg (ascending colon mucosa, substrate: 1-palmitoyl-2-oleoyl-sn-glycero-3-phosphoglycerol) [Minami 1993]; 0.0078 µmol/min/mg (transverse colon mucosa, substrate: 1-palmitoyl-2-oleoyl-sn-glycero-3-phosphoglycerol) [Minami 1993]; 0.0092 µmol/min/mg (descending colon mucosa, substrate: 1-palmitoyl-2-oleoyl-sn-glycero-3-phosphoglycerol) [Minami 1993]; 0.0509 µmol/min/mg (ileal mucosa, substrate: 1-palmitoyl-2-oleoyl-sn-glycero-3-phosphoglycerol) [Minami 1993]; 306 µmol/min/mg (purified PLA2 from ileal mucosa, substrate: 1-palmitoyl-2-oleoyl-sn-glycero-3-phosphoglycerol) [Minami 1993]; 0.0609 µmol/min/mg (substrate: 1-palmitoyl-2-arachidonylphosphatidylcholine) [Rehfeldt 1993]; 0.51 µmol/min/mg (substrate: standardized commercial phospholipid emulsion) [Hoffmann 1992]; 25 µmol/min/mg (substrate: dioleolyl-sn-phosphatidylcholine) [Franken 1992]
Specific activity in Homo sapiens: 30 µmol/min/mg (substrate: 1,2-dipalmitoyl-phosphatidylcholine) [Franken 1992]; 57 µmol/min/mg (substrate: dimyristoyl-sn-phosphatidylcholine) [Franken 1992]; 118 µmol/min/mg (substrate: 1,2-didecanoyl-sn-glycero-3-phosphocholine) [Franken 1992]; 124 µmol/min/mg (substrate: 1,2-dilaureoyl-sn-glycero-3-phosphocholine) [Franken 1992]; 155 µmol/min/mg (substrate: dioleolyl-sn-phosphatidylethanolamine) [Franken 1992]; 171 µmol/min/mg (substrate: 1,2-dinonanoyl-sn-glycero-3-phosphocholine) [Franken 1992]; 172 µmol/min/mg (substrate: 1,2-dioctanoyl-sn-glycero-3-phosphocholine) [Franken 1992]; 208 µmol/min/mg (substrate: dioleolyl phosphatidylglycerol) [Franken 1992]; 9300 µmol/min/mg (substrate: 1,2-dioctanoyl-sn-glycero-3-phosphoglycol) [Franken 1992]; 0.259 µmol/min/mg (substrate: 1-acyl-2-arachidonoyl-glycerophosphocholine) [Takayama 1991]; 573 µmol/min/mg (pH 8, micellar 1,2-dioctanoyl-sn-glycero-3-phosphocholine, 0.013 mM Ca2+) [Donne-Op den Kelder 1983]; 1693 µmol/min/mg (pH6, micellar 1,2-dioctanoyl-sn-glycero-3-phosphocholine, 0.42 mM Ca2+) [Donne-Op den Kelder 1983]; 1140 µmol/min/mg (substrate: egg yolk emulsion) [Sahu 1977]; synthesis of fluorogenic substrate analogues for rapid determination of head group modification on cell signaling [Rose 2006]; 0.14 µmol/min/mg (substrate 1-hexadecyl-2-acetyl-sn-glycero-3-phosphocholine) [Gora 2006]; 8.56 µmol/min/mg (substrate 1-palmitoyl-2-oleoyl-sn-glycero-3-phosphocholine) [Gora 2006]; sPLA2-X antiviral effect, overview [Kim 2007]; 628.1 µmol/min/mg (purified recombinant His-tagged Lp-PLA2) [Zhang 2006]; 637.9 µmol/min/mg (purified native Lp-PLA2) [Zhang 2006]; 63 µmol/min/mg (in 20 mM HEPES buffer, 20 mM NaCl, 1 mM CaCl2, pH and temperature not specified in the publication) [Fonseca 2009]; 0.000006 µmol/min/mg (isoform cPLA2delta, using 1-palmitoyl-2-arachidonyl-sn-glycerol-3-phosphocholine as substrate, in 10 mM MOPS, pH 7.2, 0.5 mM EGTA, 100 mM KCl, 0.5 mg/ml bovine serum albumin, 0.02 mM Ca2+, at 37°C) [Ghomashchi 2010]; 0.000015 µmol/min/mg (isoform cPLA2epsilon, using 1-palmitoyl-2-arachidonyl-sn-glycerol-3-phosphocholine as substrate, in 10 mM MOPS, pH 7.2, 0.5 mM EGTA, 100 mM KCl, 0.5 mg/ml bovine serum albumin, in the absence of Ca2+, at 37°C) [Ghomashchi 2010]; 0.000021 µmol/min/mg (isoform cPLA2epsilon, using 1-palmitoyl-sn-glycero-3-phosphocholine as substrate, in 10 mM MOPS, pH 7.2, 0.5 mM EGTA, 100 mM KCl, 0.5 mg/ml bovine serum albumin, in the absence of Ca2+, at 37°C) [Ghomashchi 2010]
Specific activity in Homo sapiens: 0.00004 µmol/min/mg (isoform cPLA2epsilon, using 1-palmitoyl-2-arachidonyl-sn-glycerol-3-phosphocholine as substrate, in 10 mM MOPS, pH 7.2, 0.5 mM EGTA, 100 mM KCl, 0.5 mg/ml bovine serum albumin, 0.02 mM Ca2+, at 37°C) [Ghomashchi 2010]; 0.00006 µmol/min/mg (isoform cPLA2delta, using 1-palmitoyl-2-arachidonyl-sn-glycerol-3-phosphocholine as substrate, in 10 mM MOPS, pH 7.2, 0.5 mM EGTA, 100 mM KCl, 0.5 mg/ml bovine serum albumin, in the absence of Ca2+, at 37°C) [Ghomashchi 2010]; 0.000145 µmol/min/mg (isoform cPLA2epsilon, using 1-palmitoyl-sn-glycero-3-phosphocholine as substrate, in 10 mM MOPS, pH 7.2, 0.5 mM EGTA, 100 mM KCl, 0.5 mg/ml bovine serum albumin, 0.02 mM Ca2+, at 37°C) [Ghomashchi 2010]; 0.00021 µmol/min/mg (isoform cPLA2delta, using 1-palmitoyl-sn-glycero-3-phosphocholine as substrate, in 10 mM MOPS, pH 7.2, 0.5 mM EGTA, 100 mM KCl, 0.5 mg/ml bovine serum albumin, 0.02 mM Ca2+, at 37°C) [Ghomashchi 2010]; 0.0003 µmol/min/mg (isoform cPLA2gamma, using 1-palmitoyl-2-arachidonyl-sn-glycerol-3-phosphocholine as substrate, in 10 mM MOPS, pH 7.2, 0.5 mM EGTA, 100 mM KCl, 0.5 mg/ml bovine serum albumin, 0.02 mM Ca2+, at 37°C) [Ghomashchi 2010]; 0.0003 µmol/min/mg (isoform cPLA2gamma, using 1-palmitoyl-2-arachidonyl-sn-glycerol-3-phosphocholine as substrate, in 10 mM MOPS, pH 7.2, 0.5 mM EGTA, 100 mM KCl, 0.5 mg/ml bovine serum albumin, in the absence of Ca2+, at 37°C) [Ghomashchi 2010]; 0.0011 µmol/min/mg (isoform cPLA2alpha, using 1-palmitoyl-2-arachidonyl-sn-glycerol-3-phosphocholine as substrate, in 10 mM MOPS, pH 7.2, 0.5 mM EGTA, 100 mM KCl, 0.5 mg/ml bovine serum albumin, in the absence of Ca2+, at 37°C) [Ghomashchi 2010]; 0.0225 µmol/min/mg (isoform cPLA2delta, using 1-palmitoyl-sn-glycero-3-phosphocholine as substrate, in 10 mM MOPS, pH 7.2, 0.5 mM EGTA, 100 mM KCl, 0.5 mg/ml bovine serum albumin, in the absence of Ca2+, at 37°C) [Ghomashchi 2010]; 0.05 µmol/min/mg (isoform cPLA2gamma, using 1-palmitoyl-sn-glycero-3-phosphocholine as substrate, in 10 mM MOPS, pH 7.2, 0.5 mM EGTA, 100 mM KCl, 0.5 mg/ml bovine serum albumin, 0.02 mM Ca2+, at 37°C) [Ghomashchi 2010]; 0.058 µmol/min/mg (isoform cPLA2gamma, using 1-palmitoyl-sn-glycero-3-phosphocholine as substrate, in 10 mM MOPS, pH 7.2, 0.5 mM EGTA, 100 mM KCl, 0.5 mg/ml bovine serum albumin, in the absence of Ca2+, at 37°C) [Ghomashchi 2010]; 0.126 µmol/min/mg (isoform cPLA2alpha, using 1-palmitoyl-sn-glycero-3-phosphocholine as substrate, in 10 mM MOPS, pH 7.2, 0.5 mM EGTA, 100 mM KCl, 0.5 mg/ml bovine serum albumin, 0.02 mM Ca2+, at 37°C) [Ghomashchi 2010]
Specific activity in Homo sapiens: 0.145 µmol/min/mg (isoform cPLA2alpha, using 1-palmitoyl-sn-glycero-3-phosphocholine as substrate, in 10 mM MOPS, pH 7.2, 0.5 mM EGTA, 100 mM KCl, 0.5 mg/ml bovine serum albumin, in the absence of Ca2+, at 37°C) [Ghomashchi 2010]; 0.23 µmol/min/mg (isoform cPLA2alpha, using 1-palmitoyl-2-arachidonyl-sn-glycerol-3-phosphocholine as substrate, in 10 mM MOPS, pH 7.2, 0.5 mM EGTA, 100 mM KCl, 0.5 mg/ml bovine serum albumin, 0.02 mM Ca2+, at 37°C) [Ghomashchi 2010]
Function in Homo sapiens: physiological function (late stage of Golgi assembly occurs via membrane tubules, whose formation is dependent on PLA2 activity and dynein-dependent microtubule transport to complete the process) [Judson 2009]; physiological function (cPLA2-alpha is the major enzyme responsible for lipid mediator production in human macrophages. cPLA2-alpha is a critical enzyme for the release of arachidonic acid which is then available for conversion to eicosanoids) [Giannattasio 2009]; malfunction (inhibition of lp-PLA2 activity in conditioned medium by SB435495 or SB480848 significantly decreases lipid accumulation in macrophages) [Wang 2010]; physiological function (lp-PLA2 promotes lipoprotein uptake in macrophages) [Wang 2010]; physiological function (sPLA2 activity is present in lumbar cerebrospinal fluid from healthy individuals 20-77 years old that does not depend on either sex or age. Cerebrospinal fluid sPLA2 activity is increased in patients with Alzheimer disease) [Chalbot 2009]; metabolism (sPLA2s and Lp-PLA2 produce biologically active metabolites that are involved in several phases of the atherosclerosis process) [Garcia-Garcia 2009]; physiological function (sPLA2s (sPLA2-IIA) and Lp-PLA2 are associated with atherogenesis and its complications. Increased levels of these two phospholipases are related with an increase in complex coronary lesions and increase in major cardiovascular clinical events, respectively. sPLA2 may play an important role in atherogenesis by modifying low density lipoprotein particles in the arterial wall, thereby enhancing their aggregation, retention, and macrophage uptake. Cytotoxic compounds from Lp-PLA2 play an important in plaque vulnerability, Lp-PLA2 has a predominantly proinflammatory role in atherogenesis) [Garcia-Garcia 2009]; physiological function (sPLA(2) induces mouse paw oedema) [Dharmappa 2010]; malfunction (inhibition of cPLA2 abolishes release of arachidonate but not palmitate from cells treated with fetal bovine serum. Inhibition of PLA2 precludes fetal bovine serum-stimulated formation of lipid droplets. Silenced expression of cPLA2 inhibits the formation of lipid droplets. Inhibition of cPLA2alpha under lipid droplets forming conditions alters endoplasmic reticulum structure) [Gubern 2008]; physiological function (cPLA2alpha contribution to lipid droplets biogenesis. Overexpression of cPLA2alpha enhances occurrence of lipid droplets. Role in lipid droplets biogenesis is not because of the generation of arachidonic acid, nor is it related to neutral lipid synthesis. cPLA2 is not involved in the synthesis of neutral lipids during lipid droplets biogenesis. cPLA2alpha is not involved in the channeling of extracellular fatty acids into neutral lipids) [Gubern 2008]
Function in Homo sapiens: physiological function (IL-1beta-induced prostaglandin E2 generation is dependent on the up-regulation of cPLA2 expression in tracheal smooth muscle cells) [Lee 2010]; physiological function (a key role for JNK-mediated cPLA2alpha phosphorylation at Ser505 in the sequence of events leading to translocation and activation of the enzyme to phagosomal membranes in human macrophages) [Casas 2009]; malfunction (small interfering RNA knockdown of iPLA2 inhibits superoxide generation by neutrophils) [Ayilavarapu 2010]; physiological function (role of iPLA2 in enhanced superoxide generation in neutrophils from people with diabetes mellitus, iPLA2 presents an alternate pathway independent of protein kinase C and phosphatidic acid phosphohydrolase-1 hydrolase signaling. The iPLA2 does not regulate cell apoptosis or cell death in neutrophils, iPLA2 regulates superoxide generation independently of p47phox or pleckstrin phosphorylation. The iPLA2-derived arachidonic acid activates NAPDH oxidase to generate superoxide anion) [Ayilavarapu 2010]; physiological function (activation of gIVaPLA2 is an essential step in polymophonuclear leukocyte migration in vitro. Change in polymorphonuclear leukocyte cell shape and migration correspond to increased activity of cytosolic gIVaPLA2 and translocation of gIVaPLA2 to the nuclear membrane. F-actin polymerization, another essential step for cell migration, is not regulated by gIVaPLA2) [Meliton 2010]; malfunction (patient with defects in GIVA PLA2 shows decreases in PLA2 activity, eicosanoid biosynthesis, and the generation of many small intestinal ulcers) [Burke 2009c]; physiological function (GIIA PLA2 is a potent antimicrobial agent. Role of the GVIA PLA2 in different signaling pathways. GVIIA PLA2 has anti-inflammatory activity in vivo, is a positive risk factor in coronary heart disease) [Burke 2009c]; physiological function (is involved in the regulation of immune and inflammatory responses) [Fonseca 2009]; physiological function (the functions of 1-CysPrx/aiPLA2 include the protection of cell membrane phospholipids against oxidative damage (peroxidation) and the metabolism (hydrolysis) of phospholipids, such as those of lung surfactant) [Nevalainen 2010]; malfunction (protein kinase D-kinase dead-induced trans-Golgi network tubules are inhibited by phospholipase A2 antagonists) [Schmidt 2010]; physiological function (phospholipase A2 enzymes have an important role in the earliest steps of membrane tubule formation at the trans-Golgi network, which are utilized for membrane trafficking) [Schmidt 2010]
Function in Homo sapiens: physiological function (enzyme presents bactericidal and Ca2+-independent liposome membrane-damaging activities. Phospholipid bilayer permeabilization by the enzyme is independent of catalytic activity) [Fonseca-Maldonado 2012]; malfunction (knockdown of the enzyme in hepatitis C virus-infected cells or hepatitis C virus replicon-containing cells by small interfering RNA significantly suppresses hepatitis C virus replication and assembly, not the viral entry, overview. In addition, the chemical inhibitor methyl arachidonyl fluorophosphonate, which specifically inhibits phospholipase A2, reduces hepatitis C virus replication and assembly. The membranous web structure formation is defective) [Xu 2012]; physiological function (the cytosolic phospholipase A2 gamma contributes to membranous web formation, hepatitis C virus replication, and assembly. The PLA2G4C gene is identified as a host gene with upregulated expression upon hepatitis C virus infection. The enzyme colocalizes with the hepatitis C virus proteins NS4B and NS5A in cells infected with JFH-1 and interacts with NS4B. In addition, the enzyme is able to transport the hepatitis C virus nonstructural proteins from replication sites to lipid droplets, the site for hepatitis C virus assembly) [Xu 2012]; physiological function (phosphatidylinositol is a substrate of cPLA2alpha in the human platelet and the majority of phosphatidylinositol lost during thrombin stimulation is a result of cPLA2alpha activity) [Duvernay 2015]; physiological function (significant role of cPLA2alpha activity in the hemostatic response of blood, major role of cPLA2alpha activity in platelet function) [Duvernay 2015]; metabolism (the enzyme plays a key role in signaling in mammalian cells by releasing arachidonic acid from glycerophospholipids) [Batchu 2016]; metabolism (key enzyme in the biosynthesis of pro-inflammatory lipid mediators) [Arnsmann 2017]; physiological function (the enzyme has important physiological roles in the turnover (synthesis and degradation) of lung surfactant phospholipids, in the repair of peroxidized cell membranes, and in the activation of NADPH oxidase type 2. The enzyme has been implicated in acute lung injury, carcinogenesis, neurodegenerative diseases, diabetes and male infertility) [Fisher 2018]; physiological function (the enzyme generates lipid second messengers through hydrolysis of membrane-associated glycerophospholipids) [Wang 2016]; physiological function (group IVA cytosolic phospholipase A2 regulates the G2-to-M transition by modulating the activity of tumor suppressor SIRT2) [Movahedi Naini 2015]
Function in Homo sapiens: metabolism (the enzyme catalyzes the hydrolysis of phospholipid substrates that compose the membrane bilayers) [Mouchlis 2015]

References:
[Rice 1998] Rice, S.Q.J.; Southan, C.; Boyd, H.F.; Terrett, J.A.; MacPhee, C.H.; Moores, K.; Gloger, I.S.; Tew, D.G. Expression, purification and characterization of a human serine-dependent phospholipase A2 with high specificity for oxidized phospholipids and platelet activating factor (1998), Biochem. J., 330, 1309-1315.
[Chen 1998] Chen, D.; Dennis, E.A. Expression and characterization of human group V phospholipase A2 (1998), Biochim. Biophys. Acta, 1394, 57-64.
[Lamura 1997] Lamura, E.; Hillier, K.; Kinkaid, A.; Wilton, D. Compartmentalisation and characteristics of a Ca2+-dependent phospholipase A2 in human colon mucosa (1997), Biochem. Pharmacol., 53, 1323-1332.
[Yang 1996] Yang, H.C.; Farooqui, A.A.; Horrocks, L.A. Characterization of plasmalogen-selective phospholipase A2 from bovine brain (1996), Adv. Exp. Med. Biol., 416, 309-313.
[Kawauchi 1994] Kawauchi, Y.; Takasaki, J.; Matsuura, Y.; Masuho, Y. Preparation and characterization of human rheumatoid arthritic synovial fluid phospholipase A2 produced by recombinant baculovirus-infected cells (1994), J. Biochem., 116, 82-87.
[Minami 1993] Minami, T.; Tojo, H.; Shinomura, Y.; Matsuzawa, Y.; Okamoto, M. Purification and characterization of a phospholipase A2 from human ileal mucosa (1993), Biochim. Biophys. Acta, 1170, 125-130.
[Rehfeldt 1993] Rehfeldt, W.; Resch, K.; Goppelt-Struebe, M. Cytosolic phospholipase A2 from human monocytic cells: characterization of substrate specificity and Ca2+-dependent membrane association (1993), Biochem. J., 293, 255-261.
[Hoffmann 1992] Hoffmann, G.E.; Schneider, E.; Brand, K.; Kozumplik, V.; Fateh-Moghadam, S. Characterization of a phospholipase A2 in human serum (1992), Eur. J. Clin. Chem. Clin. Biochem., 30, 111-117.
[Franken 1992] Franken, P.A.; van den Berg, L.; Huang, J.; Gunyuzlu, P.; Lugtigheid, R.B.; Verheij, H.M.; de Haas, G.H. Purification and characterization of a mutant human platelet phospholipase A2 expressed in Escherichia coli (1992), Eur. J. Biochem., 203, 89-98.
[Takayama 1991] Takayama, K.; Kudo, I.; Kim, D.K.; Nagata, K.; Nozawa, Y.; Inoue, K. Purification and characterization of human platelet phospholipase A2 which preferentially hydrolyzes an arachidonoyl residue (1991), FEBS Lett., 282, 326-330.
[Donne-Op den Kelder 1983] Donne-Op den Kelder, G.M.; de Haas, G.H.; Egmond, M.R. Localization of the second calcium ion binding site in porcine and equine phospholipase A2 (1983), Biochemistry, 22, 2470-2478.
[Sahu 1977] Sahu, S.; Lynn, W.S. Characterization of phospholipase A from pulmonary secretions of patients with alveolar proteinosis (1977), Biochim. Biophys. Acta, 489, 307-317.
[Rose 2006] Rose, T.M.; Prestwich, G.D. Fluorogenic phospholipids as head group-selective reporters of phospholipase A activity (2006), ACS Chem. Biol., 1, 83-92.
[Pande 2006] Pande, A.H.; Qin, S.; Nemec, K.N.; He, X.; Tatulian, S.A. Isoform-specific membrane insertion of secretory phospholipase A2 and functional implications (2006), Biochemistry, 45, 12436-12447.
[Nemec 2006] Nemec, K.N.; Pande, A.H.; Qin, S.; Bieber Urbauer, R.J.; Tan, S.; Moe, D.; Tatulian, S.A. Structural and functional effects of tryptophans inserted into the membrane-binding and substrate-binding sites of human group IIA phospholipase A2 (2006), Biochemistry, 45, 12448-12460.
[Gora 2006] Gora, S.; Lambeau, G.; Bollinger, J.G.; Gelb, M.; Ninio, E.; Karabina, S. The proinflammatory mediator Platelet Activating Factor is an effective substrate for human group X secreted phospholipase A2 (2006), Biochim. Biophys. Acta, 1761, 1093-1099.
[Kim 2007] Kim, J.O.; Chakrabarti, B.K.; Guha-Niyogi, A.; Louder, M.K.; Mascola, J.R.; Ganesh, L.; Nabel, G.J. Lysis of human immunodeficiency virus type 1 by a specific secreted human phospholipase A2 (2007), J. Virol., 81, 1444-1450.
[Zhang 2006] Zhang, F.; Wang, Y. Cloning, expression, and purification of lipoprotein-associated phospholipase A2 in Pichia pastoris (2006), Mol. Biotechnol., 33, 29-36.
[Judson 2009] Judson, B.L.; Brown, W.J. Assembly of an intact Golgi complex requires phospholipase A2 (PLA2) activity, membrane tubules, and dynein-mediated microtubule transport (2009), Biochem. Biophys. Res. Commun., 389, 473-477.
[Giannattasio 2009] Giannattasio, G.; Lai, Y.; Granata, F.; Mounier, C.M.; Nallan, L.; Oslund, R.; Leslie, C.C.; Marone, G.; Lambeau, G.; Gelb, M.H.; Triggiani, M. Expression of phospholipases A2 in primary human lung macrophages: role of cytosolic phospholipase A2-alpha in arachidonic acid release and platelet activating factor synthesis (2009), Biochim. Biophys. Acta, 1791, 92-102.
[Boukli 2008] Boukli, L.; Touaibia, M.; Meddad-Belhabich, N.; Djimde, A.; Park, C.; Kim, J.; Yoon, J.; Lamouri, A.; Heymans, F. Design of new potent and selective secretory phospholipase A2 inhibitors. Part 5: Synthesis and biological activity of 1-alkyl-4-[4,5-dihydro-1,2,4-[4H]-oxadiazol-5-one-3-ylmethylbenz-4'-yl(oyl)] piperazines (2008), Bioorg. Med. Chem., 16, 1242-1253.
[Barbayianni 2009] Barbayianni, E.; Stephens, D.; Grkovich, A.; Magrioti, V.; Hsu, Y.H.; Dolatzas, P.; Kalogiannidis, D.; Dennis, E.A.; Kokotos, G. 2-Oxoamide inhibitors of phospholipase A2 activity and cellular arachidonate release based on dipeptides and pseudodipeptides (2009), Bioorg. Med. Chem., 17, 4833-4843.
[Wang 2010] Wang, W.Y.; Li, J.; Yang, D.; Xu, W.; Zha, R.P.; Wang, Y.P. OxLDL stimulates lipoprotein-associated phospholipase A2 expression in THP-1 monocytes via PI3K and p38 MAPK pathways (2010), Cardiovasc. Res., 85, 845-852.
[Chalbot 2009] Chalbot, S.; Zetterberg, H.; Blennow, K.; Fladby, T.; Grundke-Iqbal, I.; Iqbal, K. Cerebrospinal fluid secretory Ca2+-dependent phospholipase A2 activity is increased in Alzheimer disease (2009), Clin. Chem., 55, 2171-2179.
[Garcia-Garcia 2009] Garcia-Garcia, H.M.; Serruys, P.W. Phospholipase A2 inhibitors (2009), Curr. Opin. Lipidol., 20, 327-332.
[Dharmappa 2010] Dharmappa, K.K.; Mohamed, R.; Shivaprasad, H.V.; Vishwanath, B.S. Genistein, a potent inhibitor of secretory phospholipase A2: a new insight in down regulation of inflammation (2010), Inflammopharmacology, 18, 25-31.
[Gubern 2008] Gubern, A.; Casas, J.; Barcelo-Torns, M.; Barneda, D.; de la Rosa, X.; Masgrau, R.; Picatoste, F.; Balsinde, J.; Balboa, M.A.; Claro, E. Group IVA phospholipase A2 is necessary for the biogenesis of lipid droplets (2008), J. Biol. Chem., 283, 27369-27382.
[Lee 2010] Lee, C.W.; Lee, I.T.; Lin, C.C.; Lee, H.C.; Lin, W.N.; Yang, C.M. Activation and induction of cytosolic phospholipase A2 by IL-1beta in human tracheal smooth muscle cells: role of MAPKs/p300 and NF-kappaB (2010), J. Cell. Biochem., 109, 1045-1056.
[Mouchlis 2010] Mouchlis, V.D.; Mavromoustakos, T.M.; Kokotos, G. Design of new secreted phospholipase A2 inhibitors based on docking calculations by modifying the pharmacophore segments of the FPL67047XX inhibitor (2010), J. Comput. Aided Mol. Des., 24, 107-115.
[Casas 2009] Casas, J.; Meana, C.; Esquinas, E.; Valdearcos, M.; Pindado, J.; Balsinde, J.; Balboa, M.A. Requirement of JNK-mediated phosphorylation for translocation of group IVA phospholipase A2 to phagosomes in human macrophages (2009), J. Immunol., 183, 2767-2774.
[Ayilavarapu 2010] Ayilavarapu, S.; Kantarci, A.; Fredman, G.; Turkoglu, O.; Omori, K.; Liu, H.; Iwata, T.; Yagi, M.; Hasturk, H.; Van Dyke, T.E. Diabetes-induced oxidative stress is mediated by Ca2+-independent phospholipase A2 in neutrophils (2010), J. Immunol., 184, 1507-1515.
[Meliton 2010] Meliton, A.Y.; Munoz, N.M.; Meliton, L.N.; Binder, D.C.; Osan, C.M.; Zhu, X.; Dudek, S.M.; Leff, A.R. Cytosolic group IVa phospholipase A2 mediates IL-8/CXCL8-induced transmigration of human polymorphonuclear leukocytes in vitro (2010), J. Inflamm., 7, 14.
[Burke 2009c] Burke, J.; Dennis, E. Phospholipase A2 structure/function, mechanism, and signaling (2009), J. Lipid Res., 50 Suppl, S237-S242.
[Fonseca 2009] Fonseca, R.G.; Ferreira, T.L.; Ward, R.J. Refolding and purification of the human secreted group IID phospholipase A2 expressed as inclusion bodies in Escherichia coli (2009), Protein Expr. Purif., 67, 82-87.
[Nevalainen 2010] Nevalainen, T.J. 1-Cysteine peroxiredoxin: A dual-function enzyme with peroxidase and acidic Ca2+-independent phospholipase A2 activities (2010), Biochimie, 92, 638-644.
[Ghomashchi 2010] Ghomashchi, F.; Naika, G.S.; Bollinger, J.G.; Aloulou, A.; Lehr, M.; Leslie, C.C.; Gelb, M.H. Interfacial kinetic and binding properties of mammalian group IVB phospholipase A2 (cPLA2beta) and comparison with the other cPLA2 isoforms (2010), J. Biol. Chem., 285, 36100-36111.
[Schmidt 2010] Schmidt, J.A.; Kalkofen, D.N.; Donovan, K.W.; Brown, W.J. A role for phospholipase A2 activity in membrane tubule formation and TGN trafficking (2010), Traffic, 11, 1530-1536.
[Fonseca-Maldonado 2012] Fonseca-Maldonado, R.; Ferreira, T.L.; Ward, R.J. The bactericidal effect of human secreted group IID phospholipase A2 results from both hydrolytic and non-hydrolytic activities (2012), Biochimie, 94, 1437-1440.
[Xu 2012] Xu, S.; Pei, R.; Guo, M.; Han, Q.; Lai, J.; Wang, Y.; Wu, C.; Zhou, Y.; Lu, M.; Chen, X. Cytosolic phospholipase A2 gamma is involved in hepatitis C virus replication and assembly (2012), J. Virol., 86, 13025-13037.
[Duvernay 2015] Duvernay, M.T.; Matafonov, A.; Lindsley, C.W.; Hamm, H.E. Platelet lipidomic profiling novel insight into cytosolic phospholipase A2alpha activity and its role in human platelet activation (2015), Biochemistry, 54, 5578-5588 .
[Batchu 2016] Batchu, K.C.; Haenninen, S.; Jha, S.K.; Jeltsch, M.; Somerharju, P. Factors regulating the substrate specificity of cytosolic phospholipase A2-alpha in vitro (2016), Biochim. Biophys. Acta, 1861, 1597-1604 .
[Arnsmann 2017] Arnsmann, M.; Hanekamp, W.; Elfringhoff, A.S.; Lehr, M. Structure-activity relationship studies on 1-(2-oxopropyl)indole-5-carboxylic acids acting as inhibitors of cytosolic phospholipase A2. Effect of substituents at the indole 3-position on activity, solubility, and metabolic stability (2017), Eur. J. Med. Chem., 125, 1107-1114 .
[Fisher 2018] Fisher, A.B. The phospholipase A2 activity of peroxiredoxin 6 (2018), J. Lipid Res., 59, 1132-1147 .
[Wang 2016] Wang, H.; Klein, M.G.; Snell, G.; Lane, W.; Zou, H.; Levin, I.; Li, K.; Sang, B.C. Structure of human GIVD cytosolic phospholipase A2 reveals insights into substrate recognition (2016), J. Mol. Biol., 428, 2769-2779 .
[Movahedi Naini 2015] Movahedi Naini, S.; Sheridan, A.M.; Force, T.; Shah, J.V.; Bonventre, J.V. Group IVA cytosolic phospholipase A2 regulates the G2-to-M transition by modulating the activity of tumor suppressor SIRT2 (2015), Mol. Cell. Biol., 35, 3768-3784 .
[Mouchlis 2015] Mouchlis, V.D.; Bucher, D.; McCammon, J.A.; Dennis, E.A. Membranes serve as allosteric activators of phospholipase A2, enabling it to extract, bind, and hydrolyze phospholipid substrates (2015), Proc. Natl. Acad. Sci. USA, 112, E516-E525 .
[Althaus 2016] Althaus, J.; Hake, T.; Hanekamp, W.; Lehr, M. 1-(5-Carboxyindazol-1-yl)propan-2-ones as dual inhibitors of cytosolic phospholipase A2? and fatty acid amide hydrolase bioisosteric replacement of the carboxylic acid moiety (2016), J. Enzyme Inhib. Med. Chem., 31, 131-140 .